Otub1 (MGI:MGI:2147616)
Organism: Mus musculus
Type: Gene Ontology causal activity model

Annotated activities:
- Otub1 has deubiquitinase activity [sequence orthology: PMID 26811477]
- Otub1 acts causally upstream of or within protein deubiquitination [sequence orthology: PMID 26811477]